MNXR116412: RXN-10612.c

Reaction: 3-iodothyronamine (MNXM6817) = L-thyroxine (MNXM726865)
Not balanced or not checked.
Compounds:
- 3-iodothyronamine (MNXM6817; chebi:231647), C14H15INO2, charge 1, SMILES [NH3+]CCC1=CC(I)=C(OC2=CC=C(O)C=C2)C=C1
- L-thyroxine (MNXM726865; chebi:58448), C15H11I4NO4, charge 0, SMILES [NH3+][C@@H](CC1=CC(I)=C(OC2=CC(I)=C(O)C(I)=C2)C(I)=C1)C(=O)[O-]

The same reaction in each source database:
- MetaCyc RXN-10612: L-thyroxine => 3-iodothyronamine
- ModelSEED rxn20971 (RXN-10612.c): 3,3',5,5'-tetraiodo-L-thyronine = 3-iodothyronamine
